Class: enzyme

Members:
- CYP2A6: CYP2A6 (cytochrome P450 family 2 subfamily A member 6)
- CYP2A7: CYP2A7 (cytochrome P450 family 2 subfamily A member 7)
- CYP2A13: CYP2A13 (cytochrome P450 family 2 subfamily A member 13)
- CYP2B6: CYP2B6 (cytochrome P450 family 2 subfamily B member 6)
- CYP2C8: CYP2C8 (cytochrome P450 family 2 subfamily C member 8)
- CYP2C9: CYP2C9 (cytochrome P450 family 2 subfamily C member 9)
- CYP2C18: CYP2C18 (cytochrome P450 family 2 subfamily C member 18)
- CYP2C19: CYP2C19 (cytochrome P450 family 2 subfamily C member 19)
- CYP2D6: CYP2D6 (cytochrome P450 family 2 subfamily D member 6 (gene/pseudogene))
- CYP2E1: CYP2E1 (cytochrome P450 family 2 subfamily E member 1)
- CYP2F1: CYP2F1 (cytochrome P450 family 2 subfamily F member 1)
- CYP2J2: CYP2J2 (cytochrome P450 family 2 subfamily J member 2)

Target family: CYP2 family: drug metabolising subset